Organism: Homo sapiens

Receptors in cell-cell communication lists:
FZD6 (Frizzled-6): listed by Baccin 2019 (via LIANA), CellCall (via LIANA), CellTalkDB, ConnectomeDB2025, EMBRACE (via LIANA), Guide to Pharmacology (via LIANA), LRdb, NicheNet v1, NicheNet v2, OmniPath ligrecextra, Pavlicev 2017, Ramilowski 2015, Raredon 2019, connectomeDB2020, iTALK; secreted ligand; literature supported; stimulation; WNT; PMID 21665003, 21128903, 24873871, 30594556
FZD1 (Frizzled-1): listed by Baccin 2019 (via LIANA), CellCall (via LIANA), CellPhoneDB (via LIANA), CellTalkDB, ConnectomeDB2025, EMBRACE (via LIANA), LRdb, NicheNet v1, NicheNet v2, OmniPath ligrecextra, Pavlicev 2017, Ramilowski 2015, connectomeDB2020, iTALK; secreted ligand; literature supported; predicted; stimulation; PMID 10557084, 25605717, 28733458, 10601008, 11029007, 21078818
FZD8 (Frizzled-8): listed by Baccin 2019 (via LIANA), CellCall (via LIANA), CellPhoneDB (via LIANA), CellTalkDB, ConnectomeDB2025, EMBRACE (via LIANA), LRdb, NicheNet v1, NicheNet v2, OmniPath ligrecextra, Pavlicev 2017, Ramilowski 2015, connectomeDB2020, iTALK; secreted ligand; literature supported; predicted; stimulation; PMID 22303445, 20093360, 25605717, 30304675, 22653731
RYK (Inactive tyrosine-protein kinase RYK): listed by Baccin 2019 (via LIANA), CellPhoneDB (via LIANA), CellTalkDB, Cellinker (via LIANA), ConnectomeDB2025, EMBRACE (via LIANA), LIANA consensus, LRdb, NicheNet v1, NicheNet v2, OmniPath ligrecextra, Ramilowski 2015, connectomeDB2020, iTALK; secreted ligand; inferred from the human pair; literature supported; predicted; stimulation; PMID 15454084, 23331499, 18988627
FZD2 (Frizzled-2): listed by Baccin 2019 (via LIANA), CellCall (via LIANA), CellPhoneDB (via LIANA), CellTalkDB, ConnectomeDB2025, EMBRACE (via LIANA), LRdb, NicheNet v1, NicheNet v2, OmniPath ligrecextra, Ramilowski 2015, connectomeDB2020, iTALK; secreted ligand; literature supported; predicted; stimulation; PMID 18215320, 19910923, 25605717, 28733458
FZD5 (Frizzled-5): listed by Baccin 2019 (via LIANA), CellCall (via LIANA), CellTalkDB, ConnectomeDB2025, EMBRACE (via LIANA), LRdb, NicheNet v1, NicheNet v2, OmniPath ligrecextra, Pavlicev 2017, Ramilowski 2015, connectomeDB2020, iTALK; secreted ligand; literature supported; predicted; stimulation; PMID 22753465, 25605717, 28733458, 37014927, 24032637, 17117926
FZD7 (Frizzled-7): listed by Baccin 2019 (via LIANA), CellCall (via LIANA), CellTalkDB, ConnectomeDB2025, EMBRACE (via LIANA), LRdb, NicheNet v1, NicheNet v2, OmniPath ligrecextra, Pavlicev 2017, Ramilowski 2015, connectomeDB2020, iTALK; secreted ligand; literature supported; predicted; stimulation; PMID 18215320, 25605717, 28733458
LRP1 (Prolow-density lipoprotein receptor-related protein 1): listed by Baccin 2019 (via LIANA), CellPhoneDB (via LIANA), CellTalkDB, Cellinker (via LIANA), EMBRACE (via LIANA), LIANA consensus, LRdb, NicheNet v1, NicheNet v2, OmniPath ligrecextra, Ramilowski 2015, connectomeDB2020, iTALK; secreted ligand; literature supported; predicted; PMID 14739301
LRP6 (Low-density lipoprotein receptor-related protein 6): listed by Baccin 2019 (via LIANA), CellCall (via LIANA), CellTalkDB, ConnectomeDB2025, EMBRACE (via LIANA), LRdb, NicheNet v1, NicheNet v2, OmniPath ligrecextra, Ramilowski 2015, connectomeDB2020, iTALK; secreted ligand; literature supported; predicted; stimulation; PMID 14739301, 12897152, 20093360, 20713706, 30594556, 33545636, 25336320, 22726442, 21944579, 15578921, 16890161, 23400998, 33961781, 22491013, 21078818, 18772438, 19339249, 24265322, 19910923
APCDD1 (Protein APCDD1): listed by Baccin 2019 (via LIANA), CellTalkDB, Cellinker (via LIANA), EMBRACE (via LIANA), LIANA consensus, LRdb, NicheNet v2, OmniPath ligrecextra, Ramilowski 2015, connectomeDB2020, iTALK; secreted ligand; literature supported; PMID 20393562
ATP6AP2 (Renin receptor): listed by CellTalkDB, EMBRACE (via LIANA), LIANA consensus, LRdb, OmniPath ligrecextra, Ramilowski 2015, iTALK; putative; PMID 32196115
FZD1+LRP6: listed by CellCall (via LIANA), CellChatDB (via LIANA), CellChatDB v2, Cellinker (via LIANA), ICELLNET v2, LIANA consensus, OmniPath ligrecextra; WNT signalling; secreted signaling; KEGG: hsa04310; Wnt pathway; PMID 23209147, 24032637, 35303793, 10557084
FZD10+LRP6: listed by CellCall (via LIANA), CellChatDB (via LIANA), CellChatDB v2, Cellinker (via LIANA), ICELLNET v2, LIANA consensus, OmniPath ligrecextra; WNT signalling; secreted signaling; KEGG: hsa04310; Wnt pathway; PMID 23209147, 28733458
FZD2+LRP6: listed by CellCall (via LIANA), CellChatDB (via LIANA), CellChatDB v2, Cellinker (via LIANA), ICELLNET v2, LIANA consensus, OmniPath ligrecextra; WNT signalling; secreted signaling; KEGG: hsa04310; Wnt pathway; PMID 23209147, 28733458
FZD3+LRP6: listed by CellCall (via LIANA), CellChatDB (via LIANA), CellChatDB v2, Cellinker (via LIANA), ICELLNET v2, LIANA consensus, OmniPath ligrecextra; WNT signalling; secreted signaling; KEGG: hsa04310; Wnt pathway; PMID 23209147, 24032637, 35303793
FZD4+LRP6: listed by CellCall (via LIANA), CellChatDB (via LIANA), CellChatDB v2, Cellinker (via LIANA), ICELLNET v2, LIANA consensus, OmniPath ligrecextra; WNT signalling; secreted signaling; KEGG: hsa04310; Wnt pathway; PMID 23209147, 28733458
FZD5+LRP6: listed by CellCall (via LIANA), CellChatDB (via LIANA), CellChatDB v2, Cellinker (via LIANA), ICELLNET v2, LIANA consensus, OmniPath ligrecextra; WNT signalling; secreted signaling; KEGG: hsa04310; Wnt pathway; PMID 23209147, 24032637, 35303793
FZD6+LRP6: listed by CellCall (via LIANA), CellChatDB (via LIANA), CellChatDB v2, Cellinker (via LIANA), ICELLNET v2, LIANA consensus, OmniPath ligrecextra; WNT signalling; secreted signaling; KEGG: hsa04310; Wnt pathway; PMID 23209147, 24032637, 35303793, 21665003, 21128903
FZD7+LRP6: listed by CellCall (via LIANA), CellChatDB (via LIANA), CellChatDB v2, Cellinker (via LIANA), ICELLNET v2, LIANA consensus, OmniPath ligrecextra; WNT signalling; secreted signaling; KEGG: hsa04310; Wnt pathway; PMID 23209147, 24032637, 35303793
FZD8+LRP6: listed by CellCall (via LIANA), CellChatDB (via LIANA), CellChatDB v2, Cellinker (via LIANA), ICELLNET v2, LIANA consensus, OmniPath ligrecextra; WNT signalling; secreted signaling; KEGG: hsa04310; Wnt pathway; PMID 23209147, 24032637, 35303793
LRP5 (Low-density lipoprotein receptor-related protein 5): listed by CellCall (via LIANA), CellTalkDB, ConnectomeDB2025, LRdb, NicheNet v1, NicheNet v2, OmniPath ligrecextra; inferred from the human pair; predicted; stimulation; PMID 25425204, 11336703, 23638027, 21078818, 15578921
FZD1+LRP5: listed by CellCall (via LIANA), CellChatDB (via LIANA), CellChatDB v2, ICELLNET v2, LIANA consensus, OmniPath ligrecextra; WNT signalling; secreted signaling; KEGG: hsa04310; Wnt pathway; PMID 23209147, 24032637, 35303793
FZD10+LRP5: listed by CellCall (via LIANA), CellChatDB (via LIANA), CellChatDB v2, ICELLNET v2, LIANA consensus, OmniPath ligrecextra; WNT signalling; secreted signaling; KEGG: hsa04310; Wnt pathway; PMID 23209147, 28733458
FZD2+LRP5: listed by CellCall (via LIANA), CellChatDB (via LIANA), CellChatDB v2, ICELLNET v2, LIANA consensus, OmniPath ligrecextra; WNT signalling; secreted signaling; KEGG: hsa04310; Wnt pathway; PMID 23209147, 28733458
FZD3+LRP5: listed by CellCall (via LIANA), CellChatDB (via LIANA), CellChatDB v2, ICELLNET v2, LIANA consensus, OmniPath ligrecextra; WNT signalling; secreted signaling; KEGG: hsa04310; Wnt pathway; PMID 23209147, 24032637, 35303793
FZD4+LRP5: listed by CellCall (via LIANA), CellChatDB (via LIANA), CellChatDB v2, ICELLNET v2, LIANA consensus, OmniPath ligrecextra; WNT signalling; secreted signaling; KEGG: hsa04310; Wnt pathway; PMID 23209147, 28733458
FZD5+LRP5: listed by CellCall (via LIANA), CellChatDB (via LIANA), CellChatDB v2, ICELLNET v2, LIANA consensus, OmniPath ligrecextra; WNT signalling; secreted signaling; KEGG: hsa04310; Wnt pathway; PMID 23209147, 24032637, 35303793
FZD6+LRP5: listed by CellCall (via LIANA), CellChatDB (via LIANA), CellChatDB v2, ICELLNET v2, LIANA consensus, OmniPath ligrecextra; WNT signalling; secreted signaling; KEGG: hsa04310; Wnt pathway; PMID 23209147, 24032637, 35303793
FZD7+LRP5: listed by CellCall (via LIANA), CellChatDB (via LIANA), CellChatDB v2, ICELLNET v2, LIANA consensus, OmniPath ligrecextra; WNT signalling; secreted signaling; KEGG: hsa04310; Wnt pathway; PMID 23209147, 24032637, 35303793
FZD8+LRP5: listed by CellCall (via LIANA), CellChatDB (via LIANA), CellChatDB v2, ICELLNET v2, LIANA consensus, OmniPath ligrecextra; WNT signalling; secreted signaling; KEGG: hsa04310; Wnt pathway; PMID 23209147, 24032637, 35303793
FZD9+LRP6: listed by CellCall (via LIANA), CellChatDB (via LIANA), CellChatDB v2, Cellinker (via LIANA), LIANA consensus, OmniPath ligrecextra; WNT signalling; secreted signaling; KEGG: hsa04310; PMID 23209147, 18606138
FZD3 (Frizzled-3): listed by CellCall (via LIANA), CellTalkDB, ConnectomeDB2025, NicheNet v1, NicheNet v2; predicted; PMID 18212053
FZD9+LRP5: listed by CellCall (via LIANA), CellChatDB (via LIANA), CellChatDB v2, LIANA consensus, OmniPath ligrecextra; WNT signalling; secreted signaling; KEGG: hsa04310; PMID 23209147
FZD10 (Frizzled-10): listed by CellCall (via LIANA), ConnectomeDB2025, NicheNet v1, connectomeDB2020; secreted ligand; predicted; PMID 24599775, 28733458
LGR5 (Leucine-rich repeat-containing G protein-coupled receptor 5): listed by CellTalkDB, ConnectomeDB2025, LIANA consensus; PMID 22473993
FRZB (Secreted frizzled-related protein 3): listed by CellPhoneDB v5, NicheNet v1; Signaling by WNT inhibition; ligand-ligand; inhibitory; predicted; PMID 12775774
FZD4 (Frizzled-4): listed by ConnectomeDB2025, NicheNet v1; predicted; PMID 25605717, 27458145, 28733458, 30304675
ROR1 (Inactive tyrosine-protein kinase transmembrane receptor ROR1): listed by CellTalkDB, LIANA consensus; PMID 27709494
ROR2 (Tyrosine-protein kinase transmembrane receptor ROR2): listed by ICELLNET v2, NicheNet v1; Wnt pathway; predicted; PMID 15388793
SFRP1 (Secreted frizzled-related protein 1): listed by CellPhoneDB v5, NicheNet v1; Signaling by WNT inhibition; ligand-ligand; inhibitory; predicted; PMID 12775774
SFRP4 (Secreted frizzled-related protein 4): listed by CellPhoneDB v5, NicheNet v1; Signaling by WNT inhibition; ligand-ligand; inhibitory; predicted; PMID 12775774
APP (Amyloid-beta precursor protein): listed by ConnectomeDB2025; inferred from the human pair; PMID 34515635
CDH2 (Cadherin-2): listed by NicheNet v1; predicted
CER1 (Cerberus): listed by CellPhoneDB v5; Signaling by WNT inhibition; ligand-ligand; inhibitory; PMID 10067895
CTHRC1 (Collagen triple helix repeat-containing protein 1): listed by Cellinker (via LIANA)
DLG1 (MAGUK scaffold protein DLG1): listed by NicheNet v1; predicted
DLG4 (MAGUK scaffold protein DLG4): listed by NicheNet v1; predicted
FZD8+RYK: listed by OmniPath ligrecextra
GPC3 (Glypican-3): listed by ConnectomeDB2025; PMID 30963603
GPC4 (Glypican-4): listed by NicheNet v1; predicted
GPC5 (Glypican-5): listed by ConnectomeDB2025; PMID 27157618
LRP5+FZD1: listed by CellPhoneDB v5; Signaling by WNT; ligand-receptor; PMID 24532711
LRP5+FZD10: listed by CellPhoneDB v5; Signaling by WNT; ligand-receptor; PMID 24532711
LRP5+FZD2: listed by CellPhoneDB v5; Signaling by WNT; ligand-receptor; PMID 24532711
LRP5+FZD3: listed by CellPhoneDB v5; Signaling by WNT; ligand-receptor; PMID 24532711
LRP5+FZD4: listed by CellPhoneDB v5; Signaling by WNT; ligand-receptor; PMID 24532711
LRP5+FZD5: listed by CellPhoneDB v5; Signaling by WNT; ligand-receptor; PMID 24532711
LRP5+FZD6: listed by CellPhoneDB v5; Signaling by WNT; ligand-receptor; PMID 24532711
LRP5+FZD7: listed by CellPhoneDB v5; Signaling by WNT; ligand-receptor; PMID 24532711
LRP5+FZD8: listed by CellPhoneDB v5; Signaling by WNT; ligand-receptor; PMID 24532711
LRP5+FZD9: listed by CellPhoneDB v5; Signaling by WNT; ligand-receptor; PMID 24532711
LRP6+FZD1: listed by CellPhoneDB v5; Signaling by WNT; ligand-receptor; PMID 24532711
LRP6+FZD10: listed by CellPhoneDB v5; Signaling by WNT; ligand-receptor; PMID 24532711
LRP6+FZD2: listed by CellPhoneDB v5; Signaling by WNT; ligand-receptor; PMID 24532711
LRP6+FZD3: listed by CellPhoneDB v5; Signaling by WNT; ligand-receptor; PMID 24532711
LRP6+FZD4: listed by CellPhoneDB v5; Signaling by WNT; ligand-receptor; PMID 24532711
LRP6+FZD5: listed by CellPhoneDB v5; Signaling by WNT; ligand-receptor; PMID 24532711
LRP6+FZD6: listed by CellPhoneDB v5; Signaling by WNT; ligand-receptor; PMID 24532711
LRP6+FZD7: listed by CellPhoneDB v5; Signaling by WNT; ligand-receptor; PMID 24532711
LRP6+FZD8: listed by CellPhoneDB v5; Signaling by WNT; ligand-receptor; PMID 24532711
LRP6+FZD9: listed by CellPhoneDB v5; Signaling by WNT; ligand-receptor; PMID 24532711
PTK7 (Inactive tyrosine-protein kinase 7): listed by ConnectomeDB2025; PMID 21772251, 28420671
PTPRO (Receptor-type tyrosine-protein phosphatase O): listed by NicheNet v1; predicted
RYK+FZD8: listed by CellPhoneDB v5; Signaling by WNT; ligand-receptor
SFRP2 (Secreted frizzled-related protein 2): listed by CellPhoneDB v5; Signaling by WNT inhibition; ligand-ligand; inhibitory; PMID 12775774
SFRP5 (Secreted frizzled-related protein 5): listed by CellPhoneDB v5; Signaling by WNT inhibition; ligand-ligand; inhibitory; PMID 12775774
TRAF2 (TNF receptor-associated factor 2): listed by NicheNet v1; predicted
WIF1 (Wnt inhibitory factor 1): listed by CellPhoneDB v5; Signaling by WNT inhibition; ligand-ligand; inhibitory; PMID 12775774

Ligand: WNT3A
Protein name: Protein Wnt-3a